zinc finger protein 750
KEGG ortholog K24377
Symbol: ZNF750

## Diseases
  Seborrhea-like dermatitis with psoriasiform element (H00795)

## Functional classification
  KEGG Orthology (KO) > Brite Hierarchies > Protein families: genetic information processing > Transcription factors
  Transcription factors > Eukaryotic type > Zinc finger > Cys2His2 others

## Genes in model organisms
  Homo sapiens (human): ZNF750
  Mus musculus (house mouse): Zfp750
  Rattus norvegicus (rat): Znf750
  Danio rerio (zebrafish): znf750

## References
  Birnbaum RY et al. Association analysis identifies ZNF750 regulatory variants in psoriasis. BMC Med Genet 12:167 (2011) PMID:22185198
